pmelb (ZFIN:ZDB-GENE-050912-2)
GO-CAM causal activity model. Organism: Danio rerio.

Annotated activities:
- pmelb acts causally upstream of or within melanosome organization [genetic interaction: PMID 25690007]